Organism: Homo sapiens
Source: UniProt family, family

Members (21):
1. GJA1, GJA10, GJA3, GJA4, GJA5, GJA8, GJA9, GJB1, GJB2, GJB3, GJB4, GJB5, GJB6, GJB7, GJC1, GJC2, GJC3, GJD2, GJD3, GJD4, GJE1

Category: Connexin